# The Influenza A viroporin PB1-F2 (PB1-F2) Family (TC 1.A.102)

Transporter Classification Database family. Class 1: Channels/Pores; subclass 1.A: α-Type Channels.

The PB1-F2 protein of 90 aas, and possibly a weakly hydrophobic C-terminal TMS, exhibits viroporin activity, transporting monovalent cations and Ca2+ (Hyser and Estes 2015).